Pathway figure: Analysis of the Involvement of Different Ceramide Variants in the Response to Hydroxyurea Stress in Baker's Yeast
Paper: Analysis of the Involvement of Different Ceramide Variants in the Response to Hydroxyurea Stress in Baker's Yeast. Po-Wei Chen, et al. PLoS One. 2016;11(1):e0146839. PMC4718512, F10
Text mining of the figure suggests these Homo sapiens genes: GLI3, SBK1

Caption: Red arrows indicate the main flow of material throughout 20 hours of hydroxyurea exposure.
